MNXR166283: 16S rRNA (guanine(966)-N(2))-methyltransferase

Reaction: guanosine(966) in 16S rRNA + S-adenosyl-L-methionine = N(2)-methylguanosine(966) in 16S rRNA + S-adenosyl-L-homocysteine
Not balanced or not checked.
EC numbers: 2.1.1.171 (16S rRNA (guanine(966)-N(2))-methyltransferase)

The same reaction in each source database:
- Rhea 23548: guanosine(966) in 16S rRNA + S-adenosyl-L-methionine = N(2)-methylguanosine(966) in 16S rRNA + S-adenosyl-L-homocysteine + H(+)
